# Extracellular calcium-sensing receptor

Organism: Homo sapiens
Source: CORUM
Cell line: HEK293 cells
Purification: coimmunoprecipitation
Reference: PMID 9722601

The extracellular calcium-sensing receptor (CaSR) is a G protein-coupled receptor that plays important roles in calcium homeostasis.The CaSR resides on the cell surface as homodimers that likely represent the active form of the receptor (PMID: 9722601). The calcium-sensing receptor (CaSR) is a class C G protein-coupled receptor that responds to multiple endogenous agonists and allosteric modulators, including divalent and trivalent cations, L-amino acids, gamma-glutamyl peptides, polyamines, polycationic peptides, and protons (PMID: 32467152).

Subunits (1):
- CASR (calcium sensing receptor): Extracellular calcium-sensing receptor; 2 copies

Synonyms: CASR homodimer
Functions: plasma membrane; G protein-coupled receptor signaling pathway; phospholipase C-activating G protein-coupled receptor signaling pathway; parathyroid hormone secretion; calcium ion homeostasis
Disease: Mutations in the calcium-sensing receptor (CaSR) cause calcium-handling diseases. Familial hypocalciuric hypercalcemia is associated to GPCR misfolding and loss-of-function of the abnormal receptor. Allosteric agonists, such as NPS R-568, have been shown to stabilize CaSR mutants. NPS R-568 is a cotranslational stabilizer acting at a conformational checkpoint during CaSR biosynthesis. A number of CaSR Class II loss-of-function mutants leading to familial hypocalciuric hypercalcemia and neonatal hyperparathyrodism can be stabilized and rescued by NPS R-568 (PMID: 34830210).
Drugs: Cinacalcet, a positive allosteric modulator of the calcium sensing receptor (CaSR) reduces parathyroid hormone (PTH) secretion by increasing the sensitivity of the CaSR on parathyroid cells (PMID: 35041148). The CaSR plays a critical role in extracellular calcium homeostasis, as demonstrated by the many naturally occurring mutations in the CaSR or its signaling partners that cause calcium homeostasis disorders. However, CaSR tissue expression in mammals is broad and includes tissues unrelated to calcium homeostasis, in which it, for example, regulates the secretion of digestive hormones, airway constriction, cardiovascular effects, cellular differentiation, and proliferation. Thus, although the CaSR is targeted clinically by the positive allosteric modulators (PAMs) cinacalcet, evocalcet, and etelcalcetide in hyperparathyroidism, it is also a putative therapeutic target in diabetes, asthma, cardiovascular disease, and cancer (PMID: 32467152). Upacicalcet, a positive allosteric modulator of the calcium-sensing receptor, prevents vascular calcification and bone disorder in a rat adenine-induced secondary hyperparathyroidism model (PMID: 36395959).
